A KEGG ortholog group

## Pathways
  Neuroactive ligand-receptor interaction (map04080)

## Diseases
  X-linked syndromic intellectual developmental disorder (H00658)

## Functional classification
  KEGG Orthology (KO) > Brite Hierarchies > Protein families: signaling and cellular processes > Ion channels
  Ion channels > Ligand-gated channels > Glycine

The ortholog described above: glycine receptor alpha-2
KEGG ortholog K05194
Symbol: GLRA2

## Genes in model organisms
  Homo sapiens (human): GLRA2
  Mus musculus (house mouse): Glra2
  Rattus norvegicus (rat): Glra2
  Danio rerio (zebrafish): glra2

## Cross-references
  GO: 0016934 0022824
  TC: 1.A.9.3

## References
  Grenningloh G et al. Alpha subunit variants of the human glycine receptor: primary structures, functional expression and chromosomal localization of the corresponding genes. EMBO J 9:771-6 (1990) PMID:2155780
